Organism: Homo sapiens

Steps, following the curated links (steps without a link are placed after those that make their inputs):

Step 1. Phosphorylation of ChREBP at Thr(653) by PKA
In its active (unphosphorylated) form, ChREBP (Carbohydrate Response Element Binding Protein) binds so-called ChRE (Carbohydrate Response Element) DNA sequence motifs found upstream of several genes involved in glucose utilization and lipid synthesis, activating transcription of these genes. Phosphorylation of ChREBP at threonine residue 653 by PKA (protein kinase A) blocks this binding activity, and thus has the effect of down-regulating expression of the target genes. ChREBP phosphorylation can be reversed by the action of protein phosphatase 2A (PP2A).
Reaction: ATP + MLXIPL -> ADP + p-T653-MLXIPL + H+
Takes place in: nucleoplasm
Enzyme or catalyst: PKA catalytic subunits, cAMP-dependent protein kinase activity (EC 2.7.11.11)
Where:
  p-T653-MLXIPL: with O-phospho-L-threonine at 653
  PKA catalytic subunits = any of PRKACA, PRKACB, PRKACG
Follows, from another pathway: PKA catalytic subunit translocates to the nucleus
Next: step 2

Step 2. PhosphoChREBP (Thr 653) is exported to cytosol
ChREBP (Carbohydrate Response Element Binding Protein) doubly phosphorylated at threonine 653 and serine 196 is inactive and is localized to the cytosol. Removal of the phosphate residue at serine 196 allows ChREBP to translocate between the cytosol and the nucleoplasm (Sakiyama et al. 2008).
Reaction: p-T653-MLXIPL [nucleoplasm] -> p-T653-MLXIPL [cytosol]
References, PMID: 18606808
Next: step 4

Step 3. Nuclear transport of pChREBP (Thr 666) protein
ChREBP (Carbohydrate Response Element Binding Protein) doubly phosphorylated at threonine 653 and serine 196 is inactive and is localized to the cytosol. Removal of the phosphate residue at serine 196 allows ChREBP to translocate between the cytosol and the nucleoplasm (Sakiyama et al. 2008).
Reaction: p-T653-MLXIPL [cytosol] -> p-T653-MLXIPL [nucleoplasm]
References, PMID: 18606808
Follows, from another pathway: PP2A complex dephosphorylates pChREBP (MLXIPL)

Step 4. Phosphorylation of pChREBP (Thr 653) at Ser(196) by PKA
Phosphorylation of ChREBP (Carbohydrate Response Element Binding Protein) at serine 196 by PKA inhibits its nuclear translocation. This reaction has been studied in detail using mouse proteins (Kawaguchi et al. 2001); the human version of the reaction is inferred from these studies.
Reaction: ATP + p-T653-MLXIPL -> ADP + p-S196,T653-MLXIPL + H+
Takes place in: cytosol
Enzyme or catalyst: PRKACA,PRKACB,PRKACG, cAMP-dependent protein kinase activity (active unit: PRKACA,PRKACB,PRKACG) (EC 2.7.11.11)
Where:
  p-S196,T653-MLXIPL: with O-phospho-L-serine at 196, O-phospho-L-threonine at 653
  PRKACA,PRKACB,PRKACG = any of PRKACA, PRKACB, PRKACG
Follows, from another pathway: cAMP induces dissociation of inactive PKA tetramers

Step 5. PKA tetramer:cAMP phosphorylates PF2K-Pase
Activated PKA (protein kinase A) phosphorylates serine 36 of the bifunctional 6-Phosphofructo-2-kinase /Fructose-2,6-bisphosphatase (PFKFB1) enzyme. This phosphorylation inhibits the enzyme's phosphofructokinase (PFK-2) activity while activating its phosphatase activity. As a result, cytosolic levels of Fructose-2,6-bisphosphate (F-2,6-P2) are reduced. F-2,6-P2 in turn is a key positive regulator of the committed step of glycolysis, so the net effect of this phosphorylation event is a reduced rate of glycolysis.
Reaction: PFKFB1 dimer + 2 ATP -> 2 ADP + p-PFKFB1 dimer + 2 H+
Takes place in: cytosol
Enzyme or catalyst: PRKACA,PRKACB,PRKACG, cAMP-dependent protein kinase activity (active unit: PRKACA,PRKACB,PRKACG) (EC 2.7.11.11)
Where:
  PFKFB1 dimer = complex of 2 PFKFB1
  p-PFKFB1 dimer = complex of 2 p-S33-PFKFB1
  p-S33-PFKFB1: with O-phospho-L-serine at 33
References, PMID: 6281764
Follows, from another pathway: cAMP induces dissociation of inactive PKA tetramers
Leads on, in another pathway, to: PFKFKB dimer phosphorylates Fru(6)P

Participating genes (5): MLXIPL, PFKFB1, PRKACA, PRKACB, PRKACG

Name of the pathway: PKA-mediated phosphorylation of key metabolic factors
Reactome R-HSA-163358; GO: cAMP/PKA signal transduction (GO:0141156)

Part of: Integration of energy metabolism

Upon dissociation of protein kinase A (PKA) tetramers in the presence of cAMP, the released PKA catalytic monomers phosphorylate specific serine and threonine residues of several metabolic enzymes. These target enzymes include glycogen phosphorylase kinase, glycogen synthase and PF2K-Pase. PKA also phosphorylates ChREBP (Carbohydrate Response Element Binding Protein), preventing its movement into the nucleus and thus its function as a positive transcription factor for genes involved in glycolytic and lipogenic reactions.
References, PMID: 12721358, 12626323